Hepatoprotective Effect of the Penthorum Chinense Pursh Extract against the CCl4-Induced Acute Liver Injury via NFKB and p38-MAPK PATHWAYS in Dogs
Hepatoprotective Effect of the Penthorum Chinense Pursh Extract against the CCl4-Induced Acute Liver Injury via NF-κB and p38-MAPK PATHWAYS in Dogs. Weilai Tao, et al. Animals (Basel). 2022 Mar;12(5):569. PMC8909057, F7

PCPE interactions with MAPK/NF-κB signaling pathway during ALI in dogs.

Automatic matches of the figure's words to Homo sapiens gene names (unchecked): MAP3K4, MAP2K3, CRK, MAPK14, MAPK1, AIMP2, GRAP2, AHSA1, POLDIP2, MAPK11, MAPK12, MAPK13, MAPK3, MAPK8, MAPK9, MAPK10, PCOLCE, NFKB1, RELA, SYT1, GORASP1, WNK1, IL1B, FKBP4, GTF2H4, NFKB2, PMPCB, PSIP1, H3P42, CD40, ARHGEF7, ASCC1, H3P40, NFKBIA, TNF
